# mmu-miR-669m-5p

Organism: Mus musculus
Source: miRTarBase
Content: experimentally tested microRNA to target interactions; genes are those of the organism named

Weak evidence from HITS-CLIP, PMID 19536157 (6):
- Magee2 (MAGE family member E2)
- Zfp488 (zinc finger protein 488)
- Trp53i11 (transformation related protein 53 inducible protein 11)
- Ca10 (carbonic anhydrase 10)
- Clec7a (C-type lectin domain family 7, member a)
- Ptpre (protein tyrosine phosphatase receptor type E)

Weak evidence from HITS-CLIP, PMID 21258322 (18):
- Trim65 (tripartite motif-containing 65)
- Ubtf (upstream binding transcription factor, RNA polymerase I)
- Trim71 (tripartite motif-containing 71)
- Rasal2 (RAS protein activator like 2)
- Acot2 (acyl-CoA thioesterase 2)
- Tns4 (tensin 4)
- Dmd (dystrophin, muscular dystrophy)
- Gpr68 (G protein-coupled receptor 68)
- B4galt6 (UDP-Gal:betaGlcNAc beta 1,4-galactosyltransferase, polypeptide 6)
- Foxk1 (forkhead box K1)
- Mbnl3 (muscleblind like splicing factor 3)
- Btrc (beta-transducin repeat containing protein)
- Lcp2 (lymphocyte cytosolic protein 2)
- Arhgef9 (CDC42 guanine nucleotide exchange factor 9)
- Ubxn8 (UBX domain protein 8)
- St18 (suppression of tumorigenicity 18)
- Ncam1 (neural cell adhesion molecule 1)
- Neurod2 (neurogenic differentiation 2)

Weak evidence from HITS-CLIP, PMID 23142080 (5):
- Bnc2 (basonuclin zinc finger protein 2)
- Fndc7 (fibronectin type III domain containing 7)
- Rxrb (retinoid X receptor beta)
- Slc6a8 (solute carrier family 6 (neurotransmitter transporter, creatine), member 8)
- Vcf1 (VCP nuclear cofactor family member 1)

Weak evidence from HITS-CLIP, PMID 23597149 (36):
Ap1ar Bend4 Cacna2d2 Ceacam1 Csf2ra Elovl6 Epas1 Fndc3a Gfra2 Gm4841 Havcr2 Igf2 Itga9 Kcnj16 Map3k7 Mdm2 Nab1 Npr3 Nsun3 Oxtr Pgm5 Rab11fip1 Sim1 Slc1a2 Slc25a12
Slc60a2c Slc6a17 Smo Snx12 Stxbp5l Tacr2 Tnfrsf13c Wrn Zfp248 Zfp449 Zfp92

Weak evidence from HITS-CLIP, PMID 25083871 (20):
- Oxsm (3-oxoacyl-ACP synthase, mitochondrial)
- Nat8f2 (N-acetyltransferase 8 (GCN5-related) family member 2)
- Cd200r1 (CD200 receptor 1)
- Nat8f4 (N-acetyltransferase 8 (GCN5-related) family member 4)
- Akap7 (A kinase anchor protein 7)
- Cd28 (CD28 antigen)
- Dzip3 (DAZ interacting protein 3, zinc finger)
- Chrnd (cholinergic receptor, nicotinic, delta polypeptide)
- Etv3 (ets variant 3)
- Zfp26 (zinc finger protein 26)
- Tet2 (tet methylcytosine dioxygenase 2)
- Zfp157 (zinc finger protein 157)
- Pten (phosphatase and tensin homolog)
- Rnf11 (ring finger protein 11)
- Chrna1 (cholinergic receptor nicotinic alpha 1 subunit)
- Agtrap (angiotensin II, type I receptor-associated protein)
- Bltp3b (bridge-like lipid transfer protein family member 3B)
- Ltf (lactotransferrin)
- Fermt1 (fermitin family member 1)
- Rhobtb1 (Rho-related BTB domain containing 1)
